Ensitrelvir fumarate (USAN)
KEGG drug D12353
Also called: Ensitrelvir fumaric acid (JAN); Xocova (TN)

Properties
Formula: C22H17ClF3N9O2. C4H4O4
Exact mass: 647.1255
Mol weight: 647.95

Efficacy
Antiviral

Targets
SARS coronavirus 3C-like proteinase

Pathways of the targets
Viral genome structure (ko03230)
Virion - Coronavirus (ko03262)
Coronavirus disease - COVID-19 (ko05171)

Metabolism
Enzyme: CYP3A

Interactions
CYP inhibition: CYP3A
Transporter inhibition: ABCB1, ABCG2, SLCO1B1, SLCO1B3

Class
Antiviral
DG03174  Anti-SARS-CoV-2 agent
DG03347  COVID 3CL protease inhibitor
Metabolizing enzyme substrate
DG01633  CYP3A/CYP3A4 substrate
Metabolizing enzyme inhibitor
DG02852  CYP3A/CYP3A4 inhibitor
Transporter inhibitor
DG01622  ABCB1 inhibitor
DG02862  ABCG2 inhibitor
DG02865  SLCO1B1 inhibitor
DG02907  SLCO1B3 inhibitor

Classification
Anatomical Therapeutic Chemical (ATC) classification > J ANTIINFECTIVES FOR SYSTEMIC USE > J05 ANTIVIRALS FOR SYSTEMIC USE > J05A DIRECT ACTING ANTIVIRALS > J05AE Protease inhibitors > J05AE16 Ensitrelvir
Therapeutic category of drugs in Japan > 6  Agents against pathologic organisms and parasites > 62  Chemotherapeutics > 625  Antivirals > 6250  Antivirals
Drug groups > Antiviral > DG03174  Anti-SARS-CoV-2 agent > DG03347  COVID 3CL protease inhibitor > DG03269  Ensitrelvir
Drug groups > Metabolizing enzyme substrate > DG01633  CYP3A/CYP3A4 substrate > DG03269  Ensitrelvir
Drug groups > Metabolizing enzyme inhibitor > DG02852  CYP3A/CYP3A4 inhibitor > DG03269  Ensitrelvir
Drug groups > Transporter inhibitor > DG01622  ABCB1 inhibitor > DG03269  Ensitrelvir
Drug groups > Transporter inhibitor > DG02862  ABCG2 inhibitor > DG03269  Ensitrelvir
Drug groups > Transporter inhibitor > DG02865  SLCO1B1 inhibitor > DG03269  Ensitrelvir
Drug groups > Transporter inhibitor > DG02907  SLCO1B3 inhibitor > DG03269  Ensitrelvir
Drug classes > Antiviral > DG03174  Anti-SARS-CoV-2 agent
Antimicrobials > Antivirals > Polyprotein cleavage inhibitor > SARS-CoV 3C protease inhibitor
New drug approvals in Japan [br08318.html] > Drugs with new active ingredients
New drug approvals in the USA, Europe and Japan [br08328.html] > Approval dates by FDA, EMA and PMDA
Drug metabolizing enzymes and transporters [br08309.html] > Drug metabolizing enzymes
Drug metabolizing enzymes and transporters [br08309.html] > Drug transporters

Comment
Treatment of SARS-CoV-2 infection
Therapeutic category: 6250
ATC code: J05AE16
Chemical structure group: DG03269
Product (DG03269): D12353<JP>

Cross-references
CAS: 2757470-18-9
PubChem: 497620766
